Target: RUNX1T1
Organism: Homo sapiens
Identifier: Q06455
Protein name: Protein CBFA2T1

Regulation collected from pathway and interaction resources:
- Signalling regulators without a cited paper, each activates RUNX1T1: AKT1, PAK1, PRKACA [PhosphoNetworks, Wang]; TRIB3 [Wang]
- AR (Androgen receptor) regulates transcription of RUNX1T1 [HTRIdb; PMID 20610535]
- ETS1 (Protein C-ets-1) represses transcription of RUNX1T1 [ExTRI, NTNU.Curated; PMID 20487545]
- FOXP3 (Forkhead box protein P3) regulates transcription of RUNX1T1 [HTRIdb; PMID 20554955]
- GATA1 (Erythroid transcription factor) induces transcription of RUNX1T1 [ExTRI, NTNU.Curated, SIGNOR; PMID 20487545]
- SMAD4 (SMAD family member 4) induces transcription of RUNX1T1 [ExTRI, NTNU.Curated, ReMap, TRRUST, DoRothEA confidence A; PMID 21540640]
- Binding partners, no direction known: ABI3 [HPRD, HuRI, SPIKE; PMID 16189514, 16713569]; ATN1 [HINT, HPRD, HuRI, Lit-BM-17, SPIKE; PMID 10973986, 16713569]; CBFA2T3 [HPRD, SPIKE; PMID 14703694, 16713569]; GFI1 [HPRD, SPIKE; PMID 12874834, 16713569]; HDAC1 [HPRD, Lit-BM-17, SPIKE; PMID 15333839, 11533236, 17389244, 25241761, 9819405, 12874834, 16713569]; HDAC3 [HPRD, SPIKE; PMID 15333839, 12874834, 16713569]; HDAC8 [HPRD, SPIKE; PMID 11533236, 12874834, 16713569]; HSP90AA1 [HPRD, SPIKE; PMID 10076566, 16713569]; KPNA1 [HPRD, SPIKE; PMID 10951564, 16713569]; KPNB1 [HPRD, SPIKE; PMID 10951564, 16713569]; NCOR1 [BioGRID, DIP, ELM, HINT, HPRD, IntAct, LMPID, Lit-BM-17, SPIKE; PMID 17572682, 18952841, 17560331, 23372760, 10882117, 11113190, 15109542, 9819405, 11533236, 15333839, 16227606, 12874834, 16713569]; NCOR2 [ELM, HINT, HPRD, LMPID, Lit-BM-17, SPIKE; PMID 17560331, 23372760, 11113190, 14982881, 9819405, 12874834, 16713569]; NECAB2 [HPRD, HuRI, SPIKE; PMID 16189514, 16713569]; PRDM14 [HINT, HuRI, IntAct; PMID 33961781, 32296183]; PRKAR2A [HINT, HPRD, Lit-BM-17; PMID 11593431, 20708017]; RUNX1T1 [HINT, HPRD, Lit-BM-17; PMID 11113190, 16616331, 23812588]; SIN3A [BioGRID, HPRD, SPIKE; PMID 11150306, 12874834, 16713569]; TAF9B [HPRD, SPIKE; PMID 16189514, 16713569]; TCF12 [DIP, HINT, SPIKE; PMID 16803958, 15333839, 19204326, 19289505, 23812588, 16713569]; TCF3 [HPRD, SPIKE; PMID 15333839, 16713569]; TCF4 [HINT, HPRD, SPIKE; PMID 33961781, 37207277, 15333839, 16713569]; UBQLN4 [HPRD, SPIKE; PMID 16713569]; WBP11 [HPRD, HuRI, SPIKE; PMID 16189514, 16713569]; ZBTB16 [BioGRID, HINT, HPRD, Lit-BM-17, SPIKE; PMID 11090081, 10688654, 25241761, 16713569]; ZNF652 [HPRD, SPIKE; PMID 16966434, 17145710]

Intercellular roles and location: intracellular